STI1 (SGD:S000005553)
GO-CAM causal activity model. Organism: Saccharomyces cerevisiae S288C.

Annotated activities:
- STI1 has ATPase inhibitor activity [direct assay: PMID 21170051]
- STI1 has Hsp70 protein binding [direct assay: PMID 12716905]
- STI1 has Hsp90 protein binding [direct assay: PMID 12525481, PMID 9927435]
- STI1 has mRNA binding [direct assay: PMID 21124907]
- STI1 acts in protein localization to mitochondrion [mutant phenotype: PMID 27412066]
- STI1 acts in protein folding [mutant phenotype: PMID 8972212]
- STI1 acts in cytoplasm protein quality control (part of cellular response to glucose starvation) [mutant phenotype: PMID 42178287]
- STI1 acts in intracellular protein localization [mutant phenotype: PMID 24109600]
Other statements:
- STI1 (active in cytoplasmic stress granule (existence starts and ends during cellular response to glucose starvation)) [direct assay: PMID 42178287]
- STI1 (located in cytoplasm) [direct assay: PMID 39739753]
- STI1 (located in cytoplasm) [physical interaction: PMID 12525481]